MNXR203768: reaction in the MetaNetX namespace

Reaction: ITP + kanamycin A = diphosphate + 4'-inosinylylkanamycin A
Mass and charge balanced.

The same reaction in each source database:
- Rhea 83699: kanamycin A + ITP = 4'-inosinylylkanamycin A + diphosphate
